Pathway figure: Paclitaxel biosynthetic pathway summary
Paper: Overexpression of BAPT and DBTNBT genes in Taxus baccata in vitro cultures to enhance the biotechnological production of paclitaxel. Edgar Perez‐Matas, et al. Plant Biotechnol J. 2023 Sep 29;22(1):899444. PMC10754002, F1
Automatic matches of the figure's words to Homo sapiens gene names (unchecked): GGPS1, CTSL, NLN, TBXAS1, C9, CA2, SLC25A20, ADCY1, ADCY2, ADCY3, ADCY4, ADCY5, ADCY6, ADCY7, ADCY8, ADCY9, ADCY10, PAM, MYCBP2

Caption: Paclitaxel biosynthetic pathway summary. Enzymes selected for the study of gene expression appear in yellow boxes. Besides, the target genes for metabolic engineering experiments, BAPT and DBTNBT, are in red circles. Important itermediate compounds of the biosynthetic pathway are indicated by yellow circles. Enzyme abbreviations: BAPT, 13‐O‐(3‐amino‐3‐phenylpropanoyl)‐CoA transferase; DBAT, 10‐deacetylbaccatin III‐10‐O‐acetyltransferase; DBTNBT, 3′‐N‐debenzoyl‐2′‐deoxytaxol‐N‐benzoyltransferase; GGPPS, geranygeranyl diphosphate synthase; PAM, phenylalanine aminomutase; T10βOH, taxane‐10β‐hydroxylase; T13αOH, taxane‐13α‐hydroxylase; T14βOH, taxane‐14β‐hydroxylase; T1βΟH, taxane‐1β hydroxylase; T2′αOH, taxane 2′α‐hydroxylase; T2αOH, taxane‐2α‐hydroxylase; T5αOH, taxane‐5α‐hydroxylase; T7βOH, taxane‐7β‐hydroxylase; T9αΟH, taxane‐9α‐hydroxylase; TAT, taxane‐5α‐ol‐O‐acetyltransferase; TBT, taxane‐2α‐O‐benzoyl transferase; TXS, taxadiene synthase. Figure adapted from Palazon et al. (2003).
